Automatic matches of the figure's words to Homo sapiens gene names (unchecked): PNP, DCD, DUT, PDHB, LPA, MT-TA

Caption: Pathway analysis of iron starvation responses. (A and B) Association networks for differentially expressed genes, with a P value of ≤0.05 and a minimum of 10 mapped reads, were generated for the early-cycle response (6 + 3 h BPDL) (A) and midcycle response (12 + 3 h BPDL) (B) using STRING-db v.10.5. The thickness of the lines connecting the nodes (genes) correlates with confidence of gene association, with a minimum confidence cutoff value of 0.7. (C and D) Midcycle (12 + 3 h BPDL or 12 + 6 h BPDL) clustered genes were mapped to nucleotide metabolism (C) and acetyl-CoA synthesis (D) pathways using KEGGMapper v.2.8. Data corresponding to upregulated and downregulated genes in panels C and D are shown with green and red backgrounds, respectively. Data corresponding to unchanged genes have a white background.
Paper: Genomewide Transcriptional Responses of Iron-Starved Chlamydia trachomatis Reveal Prioritization of Metabolic Precursor Synthesis over Protein Translation. Amanda J. Brinkworth, et al. mSystems. 2018 Jan-Feb;3(1):e00184-17. PMC5811630, F7
Pathway figure: Iron starvation responses
